Caption: Fold change (log2[−P/+P]) of secondary metabolites and metabolic genes in response to P starvation. Fengqing (left column) and Longjing-43 (right column) and from the top to the bottom rows are young shoots (first row), leaves (middle row) and root (button row). YS, L and R represents young shoots, leaves, and root, respectively. Metabolites and metabolic genes inside background color box represents different biosynthesis pathway. The solid arrow shows direct and dotted arrow represents speculated steps in the pathway. The data depicted from and Table 5, positive as increase and negative as decrease in fold change. On the false color scale red indicates increase; blue and green indicates decrease in metabolites and gene. ANR, anthocyanin reductase; LDOX, leucoanthocyanidin dioxygenase; UGT57L12, flavanol 7-O glycosyltransferase; UGT78D2, flavanol 3-O-glucosyltransferase 2; UGT78D1, flavanol 3-O-glycoside L-rhamnosyl transferase 1.
Paper: Metabolic Changes of Amino Acids and Flavonoids in Tea Plants in Response to Inorganic Phosphate Limitation. Santosh KC, et al. Int J Mol Sci. 2018 Nov;19(11):3683. PMC6274676, F2
Pathway figure: Fold change (log2[−P/+P]) of secondary metabolites and metabolic genes in response to P starvation
